difluoroacetic acid
organism not stated, Comparative Toxicogenomics Database, MeSH C027495

Difluoroacetic acid results in decreased activity of protein:
- PDK (PMID 12441371)
